# PRMT1 (protein arginine methyltransferase 1)

Organism: Homo sapiens
Source: iPTMnet

Substrates (methylation sites) (17):
- ASH2L (ASH2 like, histone lysine methyltransferase complex subunit): R296 (UniProt); PMID 21285357
- BAD (BCL2 associated agonist of cell death): R94 (UniProt); R96 (UniProt); PMID 21444773
- CNBP (CCHC-type zinc finger nucleic acid binding protein): R25 (UniProt); R27 (UniProt); PMID 24726729
- DCAF8 (DDB1 and CUL4 associated factor 8): R204 (UniProt); PMID 23455924
- DVL3 (dishevelled segment polarity protein 3): R271 (UniProt); PMID 23150776
- ESR1 (estrogen receptor 1): R260 (UniProt); PMID 18657504
- H4C1 (H4 clustered histone 1): R4 (UniProt); PMID 11387442
- KHDRBS1 (KH RNA binding domain containing, signal transduction associated 1): R304 (UniProt); R310 (UniProt); R315 (UniProt); R320 (UniProt); R325 (UniProt); R331 (UniProt); R340 (UniProt); R45 (UniProt); PMID 12529443, 24129315, 15782174
- MAP3K5 (mitogen-activated protein kinase kinase kinase 5): R78 (UniProt); R80 (UniProt); PMID 22095282
- NIFK (nucleolar protein interacting with the FHA domain of MKI67): R114 (UniProt); R244 (UniProt); R245 (UniProt); R284 (UniProt); PMID 26529540
- OFCC1 (orofacial cleft 1 candidate 1 (pseudogene)): R113 (UniProt); PMID 23455924
- RNF187 (ring finger protein 187): R109 (UniProt); R98 (UniProt); PMID 23624934
- RPS3 (ribosomal protein S3): R64 (UniProt); R65 (UniProt); R67 (UniProt); PMID 19460357
- SUPT5H (SPT5 homolog, DSIF elongation factor subunit): R681 (UniProt); R696 (UniProt); R698 (UniProt); PMID 12718890
- SYNCRIP (synaptotagmin binding cytoplasmic RNA interacting protein): R444 (UniProt); R496 (UniProt); R510 (UniProt); R518 (UniProt); R526 (UniProt); R536 (UniProt); R539 (UniProt); PMID 23455924
- TAF15 (TATA-box binding protein associated factor 15): R206 (UniProt); R528 (UniProt); R535 (UniProt); R570 (UniProt); PMID 19124016
- TERF2 (telomeric repeat binding factor 2): R59 (UniProt); PMID 19596784
